Pathway figure: Met RTK down-regulation through dorsal ruffles
Paper: Dorsal Ruffle Microdomains Potentiate Met Receptor Tyrosine Kinase Signaling and Down-regulation. Jasmine V. Abella, et al. J Biol Chem. 2010 Aug 6;285(32):24956-24967. PMC2915731, F7

Caption: Model of Met RTK down-regulation through dorsal ruffles. Prior to HGF stimulation, the Met RTK is localized to the basolateral membrane. HGF stimulation promotes Met tyrosine phosphorylation and internalization through clathrin-coated pits. Met RTKs are then transcytosed on Rab4-positive vesicles to the apical membrane where Met can bind to and phosphorylate Gab1, leading to the formation of a dorsal ruffle. Met-Gab1 signaling complexes go on to induce activation of ERK1/2 within the dorsal ruffle microdomain. Upon collapse of the dorsal ruffle, Met and Gab1 are bulk internalized into the cell. Although Met RTKs continue down the endocytic pathway (Rab5, Hrs-positive endosomes) for eventual lysosomal degradation, Gab1 proteins re-localize to basolateral membranes.
